Curated chemical-gene interactions, Comparative Toxicogenomics Database
Organism: Rattus norvegicus

The compound results in increased expression of mRNA:
- Gsta1, Gsta2, Gsta3, Gstm1, Gstp1 (PMID 9020200)

The compound results in decreased expression of mRNA:
- Gsta1, Gsta2, Gstm2, Gstm3 (PMID 9020200)

The compound results in increased expression of protein:
- Gsta3 (PMID 9020200)

The compound results in increased activity of protein:
- Nqo1 (PMID 9020200)

Compound: triethyllead (MeSH C010360)
